Pathway figure: Apoptosis Triggering, an Important Way for Natural Products From Herbal Medicines to Treat Pancreatic Cancers
Paper: Apoptosis Triggering, an Important Way for Natural Products From Herbal Medicines to Treat Pancreatic Cancers. Meiyan Li, et al. Front Pharmacol. 2021;12:796300. PMC8863938, F2
Automatic matches of the figure's words to Homo sapiens gene names (unchecked): MEI1, BAX, BAD

Caption: Mitochondrial dependent apoptotic pathway of pancreatic cancer induced by herbal medicines.
